Curated chemical-gene interactions, Comparative Toxicogenomics Database
Organism: Mus musculus

The compound results in increased expression of protein:
- Nos2, Tnf (PMID 11404395)

The compound results in increased expression of mRNA:
- Nos2 (PMID 11404395)

Interactions in context:
- tricyclodecane-9-yl-xanthogenate inhibits the reaction [the compound results in increased expression of NOS2 mRNA] (PMID 11404395)
- tricyclodecane-9-yl-xanthogenate inhibits the reaction [the compound results in increased expression of NOS2 protein] (PMID 11404395)
- tricyclodecane-9-yl-xanthogenate inhibits the reaction [the compound results in increased expression of TNF protein] (PMID 11404395)

Compound: JBT-3002 (MeSH C112524)
